Automatic matches of the figure's words to Homo sapiens gene names (unchecked): MMP1, MMP2, VCAM1

Caption: (A) Breast cancer cells can secrete factors, including angiopoietin-like 4, epiregulin, MMP1, and MMP2, which increase vascular permeability and facilitate extravasation by disrupting pulmonary endothelial cell-cell junctions.(B) DTCs expressing VCAM1 interact with pulmonary macrophages via counter receptor α4-intergrin, which triggers activation of a VCAM1–Ezrin–PI3K–AKT pro-survival pathway.
Paper: The emerging molecular machinery and therapeutic targets of metastasis. Yutong Sun, et al. Trends Pharmacol Sci. ;36(6):349-359. PMC4461477, F5
Pathway figure: Emerging molecular machinery and therapeutic targets of metastasis
